Equation: glutathione disulfide + sulfite + AMP + 2 H(+) = adenosine 5'-phosphosulfate + 2 glutathione
Left side:
- glutathione disulfide [glutathione disulfide(2−)]: CHEBI:58297; formula C20H30N6O12S2, charge -2; SMILES [NH3+][C@@H](CCC(=O)N[C@@H](CSSC[C@H](NC(=O)CC[C@H]([NH3+])C(=O)[O-])C(=O)NCC(=O)[O-])C(=O)NCC(=O)[O-])C(=O)[O-]
- sulfite: CHEBI:17359; formula O3S, charge -2; SMILES O=S([O-])[O-]
- AMP [adenosine 5'-monophosphate(2−)]: CHEBI:456215; formula C10H12N5O7P, charge -2; SMILES Nc1ncnc2c1ncn2[C@@H]1O[C@H](COP(=O)([O-])[O-])[C@@H](O)[C@H]1O
- 2 x H(+) [hydron]: CHEBI:15378; formula H, charge 1; SMILES [H+]
Right side:
- adenosine 5'-phosphosulfate [5'-adenylyl sulfate(2−)]: CHEBI:58243; formula C10H12N5O10PS, charge -2; SMILES Nc1ncnc2c1ncn2[C@@H]1O[C@H](COP(=O)([O-])OS(=O)(=O)[O-])[C@@H](O)[C@H]1O
- 2 x glutathione [glutathionate(1−)]: CHEBI:57925; formula C10H16N3O6S, charge -1; SMILES [NH3+][C@@H](CCC(=O)N[C@@H](CS)C(=O)NCC(=O)[O-])C(=O)[O-]
Reaction SMILES (left to right): [NH3+][C@@H](CCC(=O)N[C@@H](CSSC[C@H](NC(=O)CC[C@H]([NH3+])C(=O)[O-])C(=O)NCC(=O)[O-])C(=O)NCC(=O)[O-])C(=O)[O-].O=S([O-])[O-].NC1=NC=NC2=C1N=CN2[C@@H]1O[C@H](COP(=O)([O-])[O-])[C@@H](O)[C@H]1O.[H+].[H+]>>NC1=NC=NC2=C1N=CN2[C@@H]1O[C@H](COP(=O)([O-])OS(=O)(=O)[O-])[C@@H](O)[C@H]1O.[NH3+][C@@H](CCC(=O)N[C@@H](CS)C(=O)NCC(=O)[O-])C(=O)[O-].[NH3+][C@@H](CCC(=O)N[C@@H](CS)C(=O)NCC(=O)[O-])C(=O)[O-]
Status: approved, chemically balanced.

Enzymes curated in Swiss-Prot (4 proteins, 2 organisms):
- Arabidopsis thaliana (Mouse-ear cress): APR1 (P92979); APR3 (P92980); APR2 (P92981)
- Oryza sativa subsp. japonica (Rice): APR1 (Q6Z4A7)

Literature: PMID:8917600, PMID:8917599, PMID:9653199

Enzyme classification: EC 1.8.4.9, adenylyl-sulfate reductase (glutathione)
Gene Ontology function: GO:0033741 adenylyl-sulfate reductase (glutathione) activity
Cross-references: MetaCyc 1.8.4.9-RXN; KEGG R05717
Rhea entry RHEA:14141.
